Possible Homo sapiens genes, matched automatically to the figure's text: PIK3CA, PIK3CG, PIK3R3, PIK3R4, PIK3CB, PIK3CD, PIK3R5, PIK3R6, AKT2, AKT3, AKT1, SREBF1, FAS

Caption: The proposed model for the transcriptional regulation of Insig by CREBZF in the live. Obesity and nutrient excess induce CREBZF activity. Insulin-induced activation of CREBZF inhibits Insig-2a expression in hepatocytes during refeeding, allowing SREBP-1 to be processed and activation of fatty acid synthesis. The CREBZF/ATF4 heterodimer serves as the regulator transducing excessive nutrient and hormonal signaling to the transcriptional regulation of Insig-2a. CREBZF hyperactivation may play important roles in the development of sustained lipogenesis in the liver under selective insulin resistance conditions.
Paper: Hepatic CREBZF as a novel transcriptional regulator of the lipogenic pathway. Junli Liu. Metabol Open. 2019 Mar;1:7-8. PMC7424813, F1
Pathway figure: Proposed model for the transcriptional regulation of Insig by CREBZF in the live
